Pathway figure: Polyamine metabolic pathway
Paper: Deciphering the Interplay Between G‐Quadruplexes and Natural/Synthetic Polyamines. Ariadna Gil‐Martínez, et al. Chembiochem. 2024 Dec 23;26(7). PMC12002122, F1
Candidate Homo sapiens genes, from OCR of the figure and alias matching: RHCE, H1-2, SAT1, SMOX, PAOX, ODC1, SLC25A21, AMD1, ADO

Caption: Polyamine metabolic pathway. ODC: Ornithine decarboxylase. APAO: N 1‐acetylpolyamine oxidase. SSAT: Spermidine/spermine N 1‐acetyltransferase. SMO: Spermine oxidase. PAO: Polyamine oxidase. AdoMetDC: S‐adenosylmethionine decarboxylase. 3‐AAP: 3‐acetamidopropanal. 3‐AP: 3‐aminopropanal. 4‐AB: 4‐aminobutanal. AdoMet: S‐Adenosyl methionine. dcAdoMet: S‐adenosylmethioninamine
